Pathway: glycogen biosynthesis
Organism: Burkholderia vietnamiensis (strain G4 / LMG 22486) (Burkholderia cepacia (strain R1808))

Class: Glycan biosynthesis

Member: 1,4-alpha-glucan branching enzyme GlgB, gene glgB (Bcep1808_5812), UniProt A4JR39, EC 2.4.1.18
  Transfers a segment of a (1->4)-alpha-D-glucan chain to a primary hydroxy group in a similar glucan chain.
  Evidence for the pathway: by sequence model
